Organism: Mus musculus

Receptors in cell-cell communication lists:
Pth2r (Parathyroid hormone 2 receptor): listed by Baccin 2020, Cain 2020, CellChatDB v2, CellTalkDB, ConnectomeDB2025, LIANA mouse consensus, NicheNet v1, OmniPath ligrecextra, Skelly 2018, Yuzwa 2016; PTH signalling; secreted signaling; KEGG: mmu04080; inferred from the human pair; stimulation; secreted ligand; curators' verdict: not expressed; PMID 17394159, 12559132, 10854439, 11159842, 11602681, 34353904, 11861531
Pth1r (Parathyroid hormone/parathyroid hormone-related peptide receptor): listed by Baccin 2020, Cain 2020, CellChatDB v2, ConnectomeDB2025, LIANA mouse consensus, NicheNet v1, OmniPath ligrecextra, Skelly 2018; PTH signalling; secreted signaling; KEGG: mmu04080; inferred from the human pair; inhibition; secreted ligand; curators' verdict: not expressed; PMID 11159842, 10854439
Ramp2 (Receptor activity-modifying protein 2): listed by LIANA mouse consensus, NicheNet v1, OmniPath ligrecextra; predicted; PMID 32196115
Tshr (Thyrotropin receptor): listed by LIANA mouse consensus, NicheNet v1, OmniPath ligrecextra; predicted; PMID 32196115
Vipr1 (Vasoactive intestinal polypeptide receptor 1): listed by LIANA mouse consensus, NicheNet v1, OmniPath ligrecextra; predicted; PMID 32196115
Adcyap1r1 (Pituitary adenylate cyclase-activating polypeptide type I receptor): listed by LIANA mouse consensus, NicheNet v1; predicted
Adrb2 (Beta-2 adrenergic receptor): listed by LIANA mouse consensus, OmniPath ligrecextra; PMID 32196115
Adrb3 (Beta-3 adrenergic receptor): listed by LIANA mouse consensus, OmniPath ligrecextra; PMID 32196115
Gpr20 (G protein-coupled receptor 20): listed by LIANA mouse consensus, OmniPath ligrecextra; PMID 32196115
Ramp1 (Receptor activity-modifying protein 1): listed by CellTalkDB, NicheNet v1; predicted; PMID 22434106
Ramp3 (Receptor activity-modifying protein 3): listed by LIANA mouse consensus, OmniPath ligrecextra; PMID 12446722
A0A0R4J100: listed by OmniPath ligrecextra; PMID 32196115
Avpr2 (Vasopressin V2 receptor): listed by NicheNet v1; predicted
Calcr (Calcitonin receptor): listed by NicheNet v1; predicted
Calcrl (Calcitonin gene-related peptide type 1 receptor): listed by NicheNet v1; predicted
Crhr1 (Corticotropin-releasing hormone receptor 1): listed by NicheNet v1; predicted
Crhr2 (Corticotropin-releasing hormone receptor 2): listed by NicheNet v1; predicted
Fshr (Follicle-stimulating hormone receptor): listed by NicheNet v1; predicted
Gcgr (Glucagon receptor): listed by NicheNet v1; predicted
Ghrhr (Growth hormone-releasing hormone receptor): listed by NicheNet v1; predicted
Gipr (Gastric inhibitory polypeptide receptor): listed by NicheNet v1; predicted
Glp1r (Glucagon-like peptide 1 receptor): listed by NicheNet v1; predicted
Glp2r (Glucagon-like peptide 2 receptor): listed by NicheNet v1; predicted
Gpr84 (G protein-coupled receptor 84): listed by LIANA mouse consensus
Hrh2 (Histamine H2 receptor): listed by NicheNet v1; predicted
Htr4 (5-hydroxytryptamine receptor 4): listed by NicheNet v1; predicted
Htr6 (5-hydroxytryptamine receptor 6): listed by NicheNet v1; predicted
Htr7 (5-hydroxytryptamine receptor 7): listed by NicheNet v1; predicted
Lhcgr (Lutropin-choriogonadotropic hormone receptor): listed by NicheNet v1; predicted
Mc1r (Melanocyte-stimulating hormone receptor): listed by NicheNet v1; predicted
Mc2r (Adrenocorticotropic hormone receptor): listed by NicheNet v1; predicted
Mc3r (Melanocortin receptor 3): listed by NicheNet v1; predicted
Mc4r (Melanocortin receptor 4): listed by NicheNet v1; predicted
Mc5r (Melanocortin receptor 5): listed by NicheNet v1; predicted
Npsr1 (Neuropeptide S receptor): listed by NicheNet v1; predicted
Rxfp1 (Relaxin receptor 1): listed by NicheNet v1; predicted
Rxfp2 (Relaxin receptor 2): listed by NicheNet v1; predicted
Sctr (Secretin receptor): listed by NicheNet v1; predicted
Vipr2 (Vasoactive intestinal polypeptide receptor 2): listed by NicheNet v1; predicted

Ligand: Pth2
Protein name: Tuberoinfundibular peptide of 39 residues